L-asparagine biosynthesis in Shigella flexneri serotype 5b (strain 8401)

Class: Amino-acid biosynthesis

Sub-pathway: L-asparagine from L-aspartate (ammonia route)
Step 1 of 1: Aspartate--ammonia ligase, gene asnA (SFV_3770), UniProt Q0SYT2, EC 6.3.1.1
  L-aspartate + NH4(+) + ATP = L-asparagine + AMP + diphosphate + H(+) [RHEA:11372]
  Location: Cytoplasm
  Evidence for the pathway: by sequence model
